Fabp4 (MGI:MGI:88038)
GO-CAM causal activity model. Organism: Mus musculus.

Annotated activities:
- Fabp4 acts causally upstream of or within white fat cell differentiation (results in acquisition of features of adipocyte) [PMID 18492766]
- Fabp4 acts causally upstream of or within brown fat cell differentiation (results in acquisition of features of adipocyte) [PMID 18492766]
- Fabp4 acts causally upstream of or within positive regulation of inflammatory response [PMID 15684432]
- Fabp4 acts causally upstream of or within negative regulation of protein kinase activity [PMID 15684432]
- Fabp4 acts causally upstream of or within cellular response to tumor necrosis factor [PMID 1618860]
- Fabp4 acts causally upstream of or within cellular response to lithium ion [PMID 15673614]
- Fabp4 acts causally upstream of or within cytokine production [PMID 15684432]
- Fabp4 acts causally upstream of or within response to bacterium [PMID 23012479]
- Fabp4 acts causally upstream of or within cholesterol homeostasis [PMID 15684432]
- Fabp4 acts causally upstream of or within negative regulation of DNA-templated transcription [PMID 15684432]